DTTP biosynthesis in Streptococcus suis (strain 05ZYH33)

Class: Pyrimidine metabolism

Member: Thymidylate synthase, gene thyA (SSU05_0834), UniProt A4VUL1, EC 2.1.1.45
  dUMP + (6R)-5,10-methylene-5,6,7,8-tetrahydrofolate = 7,8-dihydrofolate + dTMP [RHEA:12104]
  Location: Cytoplasm
  Evidence for the pathway: by sequence model
